Pathway: pentose phosphate pathway
Organism: Polaromonas naphthalenivorans (strain CJ2)

Class: Carbohydrate degradation

Sub-pathway: D-glyceraldehyde 3-phosphate and beta-D-fructose 6-phosphate from D-ribose 5-phosphate and D-xylulose 5-phosphate (non-oxidative stage)
Step 2 of 3: Transaldolase, gene tal (Pnap_0654), UniProt A1VJZ5, EC 2.2.1.2
  D-sedoheptulose 7-phosphate + D-glyceraldehyde 3-phosphate = D-erythrose 4-phosphate + beta-D-fructose 6-phosphate [RHEA:17053]
  Location: Cytoplasm
  Function: Transaldolase involved in the non-oxidative phase in the pentose phosphate pathway. Catalyzes the reversible conversion of sedoheptulose-7-phosphate and D-glyceraldehyde 3-phosphate into erythrose-4-phosphate and beta-D-fructose 6-phosphate. Transaldolase is important for the balance of metabolites in the pentose-phosphate pathway.
  Evidence for the pathway: by sequence model
